Ponce-de-Léon2013 - Genome scale metabolic model for Blattabacterium cuenoti (iMP240) (BioModels MODEL1311070000): Purine and Pyrimidine Biosynthesis
Organism: Blattabacterium cuenoti
21 reactions and 16 genes.

1. aspartate carbamoyltransferase, EC 2.1.3.2
   L-Aspartate_C4H6NO4 + Carbamoyl phosphate_CH2NO5P → N Carbamoyl L aspartate + H+_H + Phosphate_HO4P  (cytosol)
   Genes: BLBBGE_317

2. Dihydroorotase, EC 3.5.2.3
   (S)-Dihydroorotate_C5H5N2O4 + H2O_H2O ⇌ N Carbamoyl L aspartate + H+_H  (cytosol)
   Genes: BLBBGE_317

3. orotidine-5'apos-phosphate decarboxylase, EC 4.1.1.23
   H+_H + Orotidine 5'-phosphate_C10H10N2O11P → CO2_CO2 + UMP_C9H11N2O9P  (cytosol)
   Genes: BLBBGE_512

4. dihydroorotic acid (menaquinone-8), EC 1.3.5.2
   (S)-Dihydroorotate_C5H5N2O4 + Menaquinone 8_C51H72O2 → Menaquinol 8_C51H74O2 + Orotate_C5H3N2O4  (cytosol)
   Genes: BLBBGE_513

5. orotate phosphoribosyltransferase, EC 2.4.2.10
   Orotate_C5H3N2O4 + 5-Phospho-alpha-D-ribose 1-diphosphate_C5H8O14P3 → Orotidine 5'-phosphate_C10H10N2O11P + Diphosphate_HO7P2  (cytosol)
   Genes: BLBBGE_512

6. adenylsuccinate lyase, EC 4.3.2.2
   N6-(1,2-Dicarboxyethyl)-AMP_C14H14N5O11P → AMP_C10H12N5O7P + Fumarate_C4H2O4  (cytosol)
   Genes: BLBBGE_487

7. adenylosuccinate lyase, EC 4.3.2.2
   (S)-2-[5-Amino-1-(5-phospho-D-ribosyl)imidazole-4-carboxamido]succinate_C13H15N4O12P → 5-Amino-1-(5-Phospho-D-ribosyl)imidazole-4-carboxamide_C9H13N4O8P + Fumarate_C4H2O4  (cytosol)
   Genes: BLBBGE_487

8. phosphoribosylaminoimidazolecarboxamide formyltransferase, EC 2.1.2.3
   10-Formyltetrahydrofolate_C20H21N7O7 + 5-Amino-1-(5-Phospho-D-ribosyl)imidazole-4-carboxamide_C9H13N4O8P → 5-Formamido-1-(5-phospho-D-ribosyl)imidazole-4-carboxamide_C10H13N4O9P + 5,6,7,8-Tetrahydrofolate_C19H21N7O6  (cytosol)
   Genes: BLBBGE_480

9. IMP cyclohydrolase, EC 3.5.4.10
   5-Formamido-1-(5-phospho-D-ribosyl)imidazole-4-carboxamide_C10H13N4O9P → H2O_H2O + IMP_C10H11N4O8P  (cytosol)
   Genes: BLBBGE_480

10. CTP synthase (glutamine), EC 6.3.4.2
   ATP_C10H12N5O13P3 + L-Glutamine_C5H10N2O3 + H2O_H2O + UTP_C9H11N2O15P3 → ADP_C10H12N5O10P2 + CTP_C9H12N3O14P3 + L-Glutamate_C5H8NO4 + 2 H+_H + Phosphate_HO4P  (cytosol)
   Genes: BLBBGE_219

11. glutamine phosphoribosyldiphosphate amidotransferase, EC 2.4.2.14
   L-Glutamine_C5H10N2O3 + H2O_H2O + 5-Phospho-alpha-D-ribose 1-diphosphate_C5H8O14P3 → L-Glutamate_C5H8NO4 + Diphosphate_HO7P2 + 5-Phospho-beta-D-ribosylamine_C5H11NO7P  (cytosol)
   Genes: BLBBGE_483

12. phosphoribosylglycinamide synthase, EC 6.3.4.13
   ATP_C10H12N5O13P3 + Glycine_C2H5NO2 + 5-Phospho-beta-D-ribosylamine_C5H11NO7P → ADP_C10H12N5O10P2 + N1-(5-Phospho-D-ribosyl)glycinamide_C7H14N2O8P + H+_H + Phosphate_HO4P  (cytosol)
   Genes: BLBBGE_479

13. phosphoribosylglycinamide formyltransferase, EC 2.1.2.2
   10-Formyltetrahydrofolate_C20H21N7O7 + N1-(5-Phospho-D-ribosyl)glycinamide_C7H14N2O8P → N2-Formyl-N1-(5-phospho-D-ribosyl)glycinamide_C8H13N2O9P + H+_H + 5,6,7,8-Tetrahydrofolate_C19H21N7O6  (cytosol)
   Genes: BLBBGE_481

14. phosphoribosylformylglycinamidine synthase, EC 6.3.5.3
   ATP_C10H12N5O13P3 + N2-Formyl-N1-(5-phospho-D-ribosyl)glycinamide_C8H13N2O9P + L-Glutamine_C5H10N2O3 + H2O_H2O → ADP_C10H12N5O10P2 + 2-(Formamido)-N1-(5-phospho-D-ribosyl)acetamidine_C8H15N3O8P + L-Glutamate_C5H8NO4 + H+_H + Phosphate_HO4P  (cytosol)
   Genes: BLBBGE_486

15. phosphoribosylaminoimidazole synthase, EC 6.3.3.1
   ATP_C10H12N5O13P3 + 2-(Formamido)-N1-(5-phospho-D-ribosyl)acetamidine_C8H15N3O8P → ADP_C10H12N5O10P2 + 5-amino-1-(5-phospho-D-ribosyl)imidazole_C8H12N3O7P + 2 H+_H + Phosphate_HO4P  (cytosol)
   Genes: BLBBGE_482

16. phosphoribosylaminoimidazole carboxylase, EC 6.3.4.18
   5-amino-1-(5-phospho-D-ribosyl)imidazole_C8H12N3O7P + ATP_C10H12N5O13P3 + Bicarbonate_CHO3 → 5-phosphoribosyl-5-carboxyaminoimidazole_C9H11N3O9P + ADP_C10H12N5O10P2 + H+_H + Phosphate_HO4P  (cytosol)
   Genes: BLBBGE_485

17. phosphoribosylaminoimidazole carboxylase (mutase rxn), EC 5.4.99.18
   5-phosphoribosyl-5-carboxyaminoimidazole_C9H11N3O9P → 5-amino-1-(5-phospho-D-ribosyl)imidazole-4-carboxylate_C9H11N3O9P  (cytosol)
   Genes: BLBBGE_485

18. phosphoribosylaminoimidazolesuccinocarboxamide synthase, EC 6.3.2.6
   5-amino-1-(5-phospho-D-ribosyl)imidazole-4-carboxylate_C9H11N3O9P + L-Aspartate_C4H6NO4 + ATP_C10H12N5O13P3 → (S)-2-[5-Amino-1-(5-phospho-D-ribosyl)imidazole-4-carboxamido]succinate_C13H15N4O12P + ADP_C10H12N5O10P2 + H+_H + Phosphate_HO4P  (cytosol)
   Genes: BLBBGE_484

19. GMP synthase, EC 6.3.5.2
   ATP_C10H12N5O13P3 + L-Glutamine_C5H10N2O3 + H2O_H2O + Xanthosine 5'apos-phosphate_C10H11N4O9P → AMP_C10H12N5O7P + L-Glutamate_C5H8NO4 + GMP_C10H12N5O8P + 2 H+_H + Diphosphate_HO7P2  (cytosol)
   Genes: BLBBGE_478

20. IMP dehydrogenase, EC 1.1.1.205
   H2O_H2O + IMP_C10H11N4O8P + Nicotinamide adenine dinucleotide_C21H26N7O14P2 → H+_H + Nicotinamide adenine dinucleotide - reduced_C21H27N7O14P2 + Xanthosine 5'apos-phosphate_C10H11N4O9P  (cytosol)
   Genes: BLBBGE_160

21. adenylosuccinate synthase, EC 6.3.4.4
   L-Aspartate_C4H6NO4 + GTP_C10H12N5O14P3 + IMP_C10H11N4O8P → N6-(1,2-Dicarboxyethyl)-AMP_C14H14N5O11P + GDP_C10H12N5O11P2 + 2 H+_H + Phosphate_HO4P  (cytosol)
   Genes: BLBBGE_488

Genes: BLBBGE_487, BLBBGE_488, BLBBGE_480, BLBBGE_485, BLBBGE_317, BLBBGE_219, BLBBGE_513, BLBBGE_481, BLBBGE_483, BLBBGE_478, BLBBGE_160, BLBBGE_512, BLBBGE_479, BLBBGE_482, BLBBGE_484, BLBBGE_486